MNXR169047: reaction in the MetaNetX namespace

Reaction: decanoate (MNXM1043) + an aliphatic alcohol (MNXM94387) = decanoate ester (MNXM153133) + H2O (WATER)
Not balanced or not checked.
Compounds:
- decanoate (MNXM1043; chebi:27689), C10H19O2, charge -1, SMILES CCCCCCCCCC(=O)[O-]
- an aliphatic alcohol (MNXM94387; chebi:2571), H4O*, charge 0, SMILES [H]O[*]([H])([H])[H]
- decanoate ester (MNXM153133; chebi:87658), C10H19O2*, charge 0, SMILES [*]OC(=O)CCCCCCCCC
- H2O (WATER; mnx:WATER), H2O, charge 0, SMILES [H]O[H]

The same reaction in each source database:
- Rhea 47360: decanoate ester + H2O = an aliphatic alcohol + decanoate + H(+)
